DECR: pathway-derived functional interactions
Reactome functional interaction network. Organism: Homo sapiens.

- DECR is acted on by [activation] PRKCA, PRKCB.